One subsystem of Pseudomonas aeruginosa PA14 (BioModels MODEL2205090001), a genome-scale metabolic model of Pseudomonas aeruginosa UCBPP-PA14: 9 reactions and 10 genes.
The model assigns no subsystems; reactions are grouped by the KEGG pathway of their KEGG reaction, so a group may be only a fragment of its pathway.

1. solanesyl-diphosphate:4-hydroxybenzoate nonaprenyltransferase, EC 2.5.1.39
   4-Hydroxybenzoate + Solanesyl diphosphate => Nonaprenyl-4-hydroxybenzoate + Diphosphate  (cytosol)
   Genes: PA14_70730

2. Phenylacrylic acid decarboxylase, EC 4.1.1.-, 4.1.1.98
   Nonaprenyl-4-hydroxybenzoate + H+ <=> CO2 + 2-nonaprenylphenol  (cytosol)
   Genes: (PA14_69150 and PA14_11860) or (PA14_03130 and PA14_11860)

3. 2-octaprenylphenol hydroxylase, EC 1.14.13.-
   2-nonaprenylphenol + 0.5 O2 => 2-nonaprenyl-6-hydroxyphenol  (cytosol)
   Genes: PA14_66920

4. Dimethyladenosine transferase, EC 2.1.1.222, 2.1.1.64
   2-nonaprenyl-6-hydroxyphenol + S-Adenosyl-L-methionine <=> 2-nonaprenyl-6-methoxyphenol + S-Adenosyl-L-homocysteine + H+  (cytosol)
   Genes: PA14_23220

5. 2-octaprenyl-6-methoxyphenol hydroxylase, EC 1.14.3.-, 1.14.13.-
   2-nonaprenyl-6-methoxyphenol + 0.5 O2 => 2-nonaprenyl-6-methoxy-1,4-benzoquinol  (cytosol)
   Genes: PA14_68980

6. Ubiquinone biosynthesis methyltransferase COQ5, mitochondrial, EC 2.1.1.201, 2.1.1.163
   2-nonaprenyl-6-methoxy-1,4-benzoquinol + S-Adenosyl-L-methionine <=> S-Adenosyl-L-homocysteine + 2-nonaprenyl-3-methyl-6-methoxy-1,4-benzoquinol + H+  (cytosol)
   Genes: PA14_66900

7. S-adenosyl-L-methionine:2-nonaprenyl-3-methyl-5-hydroxy-6-methoxy-, EC 2.1.1.64, 2.1.1.222
   3-Demethylubiquinol-9 + S-Adenosyl-L-methionine <=> S-Adenosyl-L-homocysteine + Ubiquinol-9 + H+  (cytosol)
   Genes: PA14_23220

8. 2-octaprenyl-6-hydroxyphenol methylase, EC 2.1.1.64, 2.1.1.222
   S-Adenosyl-L-methionine + 2-Octaprenyl-6-hydroxyphenol <=> H+ + S-Adenosyl-L-homocysteine + 2-Octaprenyl-6-methoxyphenol  (cytosol)
   Genes: PA14_23220

9. rxn12880, EC 1.14.-.-, 1.14.13.-
   2-nonaprenyl-3-methyl-6-methoxy-1,4-benzoquinol + 0.5 O2 => 3-Demethylubiquinol-9  (cytosol)
   Genes: PA14_08400 or PA14_68955

Genes: PA14_66920, PA14_08400, PA14_68955, PA14_23220, PA14_69150, PA14_11860, PA14_03130, PA14_66900, PA14_68980, PA14_70730

Subsystem: Ubiquinone biosynthesis